ANCO1-HDAC3  complex

Organism: Homo sapiens

Subunits
Ankyrin repeat domain-containing protein 11 (ANKRD11, UniProt Q6UB99). May recruit HDACs to the p160 coactivators/nuclear receptor complex to inhibit ligand-dependent transactivation.
Histone deacetylase 3 (HDAC3, UniProt O15379), EC 3.5.1.98. Responsible for the deacetylation of lysine residues on the N-terminal part of the core histones (H2A, H2B, H3 and H4). Histone deacetylation gives a tag for epigenetic repression and plays an important role in transcriptional regulation, cell cycle progression and developmental events. Histone deacetylases act via the formation of large multiprotein complexes. Probably participates in the regulation of transcription through its binding to the zinc-finger transcription factor YY1; increases YY1 repression activity. Required to repress transcription of the POU1F1 transcription factor